RHEA:70331: 3-hydroxyphenylacetyl-CoA + H2O = 3-hydroxyphenylacetate + CoA + H(+)

Left side:
- 3-hydroxyphenylacetyl-CoA [3-hydroxyphenylacetyl-CoA(4−)]: CHEBI:189556; formula C29H38N7O18P3S, charge -4; SMILES CC(C)(COP(=O)([O-])OP(=O)([O-])OC[C@H]1O[C@@H](n2cnc3c(N)ncnc32)[C@H](O)[C@@H]1OP(=O)([O-])[O-])[C@@H](O)C(=O)NCCC(=O)NCCSC(=O)Cc1cccc(O)c1
- H2O [water]: CHEBI:15377; formula H2O, charge 0; SMILES O
Right side:
- 3-hydroxyphenylacetate: CHEBI:58149; formula C8H7O3, charge -1; SMILES O=C([O-])Cc1cccc(O)c1
- CoA [coenzyme A(4−)]: CHEBI:57287; formula C21H32N7O16P3S, charge -4; SMILES CC(C)(COP(=O)([O-])OP(=O)([O-])OC[C@H]1O[C@@H](n2cnc3c(N)ncnc32)[C@H](O)[C@@H]1OP(=O)([O-])[O-])[C@@H](O)C(=O)NCCC(=O)NCCS
- H(+) [hydron]: CHEBI:15378; formula H, charge 1; SMILES [H+]
Reaction SMILES (left to right): CC(C)(COP(=O)([O-])OP(=O)([O-])OC[C@H]1O[C@@H](N2C=NC3=C2N=CN=C3N)[C@H](O)[C@@H]1OP(=O)([O-])[O-])[C@@H](O)C(=O)NCCC(=O)NCCSC(=O)CC1=CC(O)=CC=C1.[H]O[H]>>O=C([O-])CC1=CC(O)=CC=C1.CC(C)(COP(=O)([O-])OP(=O)([O-])OC[C@H]1O[C@@H](N2C=NC3=C2N=CN=C3N)[C@H](O)[C@@H]1OP(=O)([O-])[O-])[C@@H](O)C(=O)NCCC(=O)NCCS.[H+]
Status: approved, chemically balanced.
Gene Ontology function: GO:0016289 acyl-CoA hydrolase activity
Specific form of: an acyl-CoA + H2O = a carboxylate + CoA + H(+) (RHEA:70423)

Literature: PMID:16464851
